2-(4-morpholinyl)-8-phenyl-4H-1-benzopyran-4-one
Bos taurus, Comparative Toxicogenomics Database, MeSH C085911

Interactions in context:
- 2-(4-morpholinyl)-8-phenyl-4H-1-benzopyran-4-one inhibits the reaction [Bezafibrate results in increased expression of NOS3 protein] (PMID 16256120)
- 2-(4-morpholinyl)-8-phenyl-4H-1-benzopyran-4-one inhibits the reaction [Bezafibrate results in increased phosphorylation of NOS3 protein] (PMID 16256120)

Effects on cell and tissue processes:
- 2-(4-morpholinyl)-8-phenyl-4H-1-benzopyran-4-one inhibits the reaction [quercetin 3'-sulfate results in increased cell population proliferation], in Endothelial Cells (PMID 16611395)
- 2-(4-morpholinyl)-8-phenyl-4H-1-benzopyran-4-one inhibits the reaction [INS protein promotes the reaction [[mono-(2-ethylhexyl)phthalate results in increased glucose import] which results in increased uptake of Deoxyglucose]], in 3T3-L1 Cells, Adipocytes (PMID 31009676)
- 2-(4-morpholinyl)-8-phenyl-4H-1-benzopyran-4-one inhibits the reaction [INS protein results in increased glucose import], in 3T3-L1 Cells, Adipocytes (PMID 31009676)
- 2-(4-morpholinyl)-8-phenyl-4H-1-benzopyran-4-one inhibits the reaction [[INS protein results in increased glucose import] which results in increased import of Deoxyglucose], in 3T3-L1 Cells, Adipocytes (PMID 31009676)
- 2-(4-morpholinyl)-8-phenyl-4H-1-benzopyran-4-one inhibits the reaction [mono-(2-ethylhexyl)phthalate promotes the reaction [INS protein results in increased glucose import]], in 3T3-L1 Cells, Adipocytes (PMID 31009676)
